Ortholog: non-POU domain-containing octamer-binding protein
KEGG ortholog K13214
Symbol: NONO, NRB54

## Diseases
- X-linked syndromic intellectual developmental disorder (H00658)

## Functional classification
- KEGG Orthology (KO) > Brite Hierarchies > Protein families: genetic information processing > Spliceosome
- Spliceosome > Other splicing related proteins > Spliceosome associated proteins (SAPs) > Other SAPs

## Genes in model organisms
- Homo sapiens (human): NONO
- Mus musculus (house mouse): Nono
- Rattus norvegicus (rat): Nono
- Danio rerio (zebrafish): nono

## References
- Bladen CL et al. Identification of the polypyrimidine tract binding protein-associated splicing factor.p54(nrb) complex as a candidate DNA double-strand break rejoining factor. J Biol Chem 280:5205-10 (2005) doi:10.1074/jbc.M412758200
